Reaction: Choline sulfate + H2O = sulfate + choline
Not balanced or not checked.

The same reaction in each source database:
- BiGG: Choline C5H14NO + H+ + Sulfate = H2O H2O + Choline sulfate

Names: CHOLINE-SULFATASE-RXN; choline-sulfatase
EC numbers: 3.1.6.6 (choline-sulfatase)
Source identifiers: BiGG CHOLSH
MetaNetX MNXR198907
